Organism: Homo sapiens
Source: PhosphoSitePlus regulatory sites

Modified sites with a known effect (1):
- S255 phosphorylation: LQKILAEsPPPARLD | function: molecular association, regulation; enzymatic activity, induced | process: signaling pathway regulation | protein binding: IRS1 (induced) | note: induces IR degradation,  regulates insulin signaling | PMID 36337049

Protein: TRIM72 (tripartite motif containing 72)
Protein type: UBIQUITIN LIGASE; Ubiquitin conjugating system; Ubiquitin ligase
UniProt: Q6ZMU5
